Organism: Homo sapiens

Regulation collected from pathway and interaction resources:
ANAPC1+ANAPC10+ANAPC11+ANAPC13+ANAPC2+ANAPC4+ANAPC5+ANAPC7+CDC16+CDC23+CDC26+CDC27 complex inhibits [this gene product] [SIGNOR; PMID 16103219]
ATM (Serine-protein kinase ATM) acts on [this gene product] [PhosphoSite; PMID 30199284]
FZR1 (Fizzy-related protein homolog) inhibits [this gene product] [SIGNOR; PMID 16103219]
AR (Androgen receptor) regulates transcription of [this gene product] [HTRIdb; PMID 20610535]
MYC (Myc proto-oncogene protein) regulates transcription of [this gene product] [HTRIdb; PMID 18414489]
Small molecules without a cited paper, each acts on [this gene product]: 3385 [CancerDrugsDB]
Phosphorylation at Ser88 by ATM [PhosphoSite]

Intercellular roles and location: intracellular

Target: DTYMK
Identifier: P23919
Protein name: Thymidylate kinase